Pathway figure: Comprehensive Analysis of the Expression and Prognosis for ITGBs: Identification of ITGB5 as a Biomarker of Poor Prognosis and Correlated with Immune Infiltrates in Gastric Cancer
Paper: Comprehensive Analysis of the Expression and Prognosis for ITGBs: Identification of ITGB5 as a Biomarker of Poor Prognosis and Correlated with Immune Infiltrates in Gastric Cancer. Dongliang Liu, et al. Front Cell Dev Biol. 2021;9:816230. PMC8863963, F11
Candidate Homo sapiens genes, from OCR of the figure and alias matching: BOLL, BCR, SYK, CD19, FYN, RAC1, CHIA, SHE, PTEN, GRB2, CD37, TOX, VASP, RHO, ILK, CRK, BAD, RXRA, RBL2, MEI1, CYC1

Caption: PI3K-Akt signaling pathway (A) and focal adhesion procedure (B) regulated by ITGBs.
